Organism: Klebsiella variicola (strain 342) (Klebsiella pneumoniae)

Sub-pathway: L-histidine from 5-phospho-alpha-D-ribose 1-diphosphate
Step 1 of 9: ATP phosphoribosyltransferase, gene hisG (KPK_1690), UniProt B5XPE8, EC 2.4.2.17
  1-(5-phospho-beta-D-ribosyl)-ATP + diphosphate = 5-phospho-alpha-D-ribose 1-diphosphate + ATP [RHEA:18473]
  Cofactors: Mg(2+)
  Regulation: Feedback inhibited by histidine.
  Location: Cytoplasm
  Evidence for the pathway: by sequence model
Step 4 of 9: 1-(5-phosphoribosyl)-5-[(5-phosphoribosylamino)methylideneamino] imidazole-4-carboxamide isomerase, gene hisA (KPK_1685), UniProt B5XPE3, EC 5.3.1.16
  1-(5-phospho-beta-D-ribosyl)-5-[(5-phospho-beta-D-ribosylamino)methylideneamino]imidazole-4-carboxamide = 5-[(5-phospho-1-deoxy-D-ribulos-1-ylimino)methylamino]-1-(5-phospho-beta-D-ribosyl)imidazole-4-carboxamide [RHEA:15469]
  Location: Cytoplasm
  Evidence for the pathway: by sequence model
Step 5 of 9: Imidazole glycerol phosphate synthase subunit HisF, gene hisF (KPK_1684), UniProt B5XPE2, EC 4.3.2.10
  5-[(5-phospho-1-deoxy-D-ribulos-1-ylimino)methylamino]-1-(5-phospho-beta-D-ribosyl)imidazole-4-carboxamide + L-glutamine = D-erythro-1-(imidazol-4-yl)glycerol 3-phosphate + 5-amino-1-(5-phospho-beta-D-ribosyl)imidazole-4-carboxamide + L-glutamate + H(+) [RHEA:24793]
  Location: Cytoplasm
  Evidence for the pathway: by sequence model
Step 7 of 9: Histidinol-phosphate aminotransferase, gene hisC (KPK_1688), UniProt B5XPE6, EC 2.6.1.9
  L-histidinol phosphate + 2-oxoglutarate = 3-(imidazol-4-yl)-2-oxopropyl phosphate + L-glutamate [RHEA:23744]
  Cofactors: pyridoxal 5'-phosphate
  Evidence for the pathway: by sequence model

Pathway: L-histidine biosynthesis (amino-acid biosynthesis) in Klebsiella variicola (strain 342) (Klebsiella pneumoniae).
